MNXR118628: reaction in the MetaNetX namespace

Reaction: 3'-phospho-JI-20A + ADP = 4 H(+) + ATP + Antibiotic JI-20A
Mass and charge balanced.
Compounds:
- 3'-phospho-JI-20A (MNXM147760; metacycM:CPD-15229), C19H43N5O12P, charge 3, SMILES C[NH2+][C@@H]1[C@@H](O)[C@@H](O[C@@H]2[C@@H](O)[C@H](O[C@H]3O[C@H](C[NH3+])[C@@H](O)[C@H](OP(=O)([O-])[O-])[C@H]3[NH3+])[C@@H]([NH3+])C[C@H]2[NH3+])OC[C@]1(C)O
- ADP (MNXM40333; chebi:456216), C10H12N5O10P2, charge -3, SMILES NC1=NC=NC2=C1N=CN2[C@@H]1O[C@H](COP(=O)([O-])OP(=O)([O-])[O-])[C@@H](O)[C@H]1O
- H(+) (MNXM1; mnx:PROTON), H, charge 1, SMILES [H+]
- ATP (MNXM3; chebi:30616), C10H12N5O13P3, charge -4, SMILES NC1=NC=NC2=C1N=CN2[C@@H]1O[C@H](COP(=O)([O-])OP(=O)([O-])OP(=O)([O-])[O-])[C@@H](O)[C@H]1O
- Antibiotic JI-20A (MNXM42250; chebi:81281), C19H39N5O9, charge 0, SMILES CN[C@@H]1[C@@H](O)[C@@H](O[C@@H]2[C@@H](O)[C@H](O[C@H]3O[C@H](CN)[C@@H](O)[C@H](O)[C@H]3N)[C@@H](N)C[C@H]2N)OC[C@]1(C)O

The same reaction in each source database:
- MetaCyc RXN-14345: JI-20A + ATP => 3'-phospho-JI-20A + ADP + H+
- ModelSEED rxn45185: ATP + JI-20A = ADP + H+ + 3'-phospho-JI-20A
